[nsP1 protein]-L-histidine (cpd42610) in ModelSEED biochemistry

Formed in:
- H+ + a 5'-end diphospho-(purine-ribonucleoside) in mRNA + [nsP1 protein]-N(tele)-(N(7)-methylguanosine 5'-phospho)-L-histidine <=> a 5'-end (N(7)-methyl 5'-triphosphoguanosine)-(purine-ribonucleoside) in mRNA + [nsP1 protein]-L-histidine (rxn53767)
Consumed in:
- 7-methyl-GTP + [nsP1 protein]-L-histidine <=> PPi + [nsP1 protein]-N(tele)-(N(7)-methylguanosine 5'-phospho)-L-histidine (rxn53766)